MNXR181598: alcohol dehydrogenase [NAD(P)+]

Reaction: neoabietadienal (MNXM165010) + H(+) (MNXM1) + NADPH (MNXM738702) = NADP(+) (MNXM5) + Palustradienol (MNXM7621)
Mass and charge balanced.
Compounds:
- neoabietadienal (MNXM165010; metacycM:CPD-8711), C20H30O, charge 0, SMILES CC(C)=C1C=C2CCC3[C@](C)(CCC[C@@]3(C)C=O)[C@H]2CC1
- H(+) (MNXM1; mnx:PROTON), H, charge 1, SMILES [H+]
- NADPH (MNXM738702; chebi:57783), C21H26N7O17P3, charge -4, SMILES NC(=O)C1=CN([C@@H]2O[C@H](COP(=O)([O-])OP(=O)([O-])OC[C@H]3O[C@@H](N4C=NC5=C4N=CN=C5N)[C@H](OP(=O)([O-])[O-])[C@@H]3O)[C@@H](O)[C@H]2O)C=CC1
- NADP(+) (MNXM5; chebi:58349), C21H25N7O17P3, charge -3, SMILES NC(=O)C1=CC=C[N+]([C@@H]2O[C@H](COP(=O)([O-])OP(=O)([O-])OC[C@H]3O[C@@H](N4C=NC5=C4N=CN=C5N)[C@H](OP(=O)([O-])[O-])[C@@H]3O)[C@@H](O)[C@H]2O)=C1
- Palustradienol (MNXM7621; chebi:81594), C20H32O, charge 0, SMILES CC(C)C1=CC2=C(CC1)[C@@]1(C)CCC[C@@](C)(CO)[C@@H]1CC2
EC numbers: 1.1.1.71 (alcohol dehydrogenase [NAD(P)(+)])

The same reaction in each source database:
- ModelSEED rxn36272 (alcohol dehydrogenase [NAD(P)+]; ALCOHOL-DEHYDROGENASE-NADP+-RXN.c.metaexp.CPD-8711_CPD-8714_NADP_NADPH; alcohol dehydrogenase [NAD(P)]; alcohol:NAD(P)+ oxidoreductase; aldehyde reductase (NADPH/NADH); retinal reductase): NADP + Palustradienol = NADPH + H+ + neoabietadienal
